ZNF549: pathway-derived functional interactions
Reactome functional interaction network. Organism: Homo sapiens.

ZNF549 is acted on by [expression control] GABPA.